trnt1 (ZFIN:ZDB-GENE-040625-176)
Organism: Danio rerio
Type: Gene Ontology causal activity model

Annotated activities:
- trnt1 acts causally upstream of or within tRNA processing [mutant phenotype: PMID 26494905]
- trnt1 acts causally upstream of or within thigmotaxis [mutant phenotype: PMID 26494905]
- trnt1 acts causally upstream of or within visual behavior [mutant phenotype: PMID 26494905]
- trnt1 acts causally upstream of or within eye development [mutant phenotype: PMID 26494905]